RHEA:44264: eicosanoyl-CoA + 2 malonyl-CoA + 2 H(+) = 4-hydroxy-6-nonadecylpyran-2-one + 2 CO2 + 3 CoA

Participants:
- eicosanoyl-CoA [icosanoyl-CoA(4−)]: CHEBI:57380; formula C41H70N7O17P3S, charge -4; SMILES CCCCCCCCCCCCCCCCCCCC(=O)SCCNC(=O)CCNC(=O)[C@H](O)C(C)(C)COP(=O)([O-])OP(=O)([O-])OC[C@H]1O[C@@H](n2cnc3c(N)ncnc32)[C@H](O)[C@@H]1OP(=O)([O-])[O-]
- 2 x malonyl-CoA [malonyl-CoA(5−)]: CHEBI:57384; formula C24H33N7O19P3S, charge -5; SMILES CC(C)(COP(=O)([O-])OP(=O)([O-])OC[C@H]1O[C@@H](n2cnc3c(N)ncnc32)[C@H](O)[C@@H]1OP(=O)([O-])[O-])[C@@H](O)C(=O)NCCC(=O)NCCSC(=O)CC(=O)[O-]
- 2 x H(+) [hydron]: CHEBI:15378; formula H, charge 1; SMILES [H+]
- 4-hydroxy-6-nonadecylpyran-2-one: CHEBI:84170; formula C24H42O3, charge 0; SMILES CCCCCCCCCCCCCCCCCCCc1cc(O)cc(=O)o1
- 2 x CO2 [carbon dioxide]: CHEBI:16526; formula CO2, charge 0; SMILES O=C=O
- 3 x CoA [coenzyme A(4−)]: CHEBI:57287; formula C21H32N7O16P3S, charge -4; SMILES CC(C)(COP(=O)([O-])OP(=O)([O-])OC[C@H]1O[C@@H](n2cnc3c(N)ncnc32)[C@H](O)[C@@H]1OP(=O)([O-])[O-])[C@@H](O)C(=O)NCCC(=O)NCCS
Reaction SMILES (left to right): CCCCCCCCCCCCCCCCCCCC(=O)SCCNC(=O)CCNC(=O)[C@H](O)C(C)(C)COP(=O)([O-])OP(=O)([O-])OC[C@H]1O[C@@H](N2C=NC3=C2N=CN=C3N)[C@H](O)[C@@H]1OP(=O)([O-])[O-].CC(C)(COP(=O)([O-])OP(=O)([O-])OC[C@H]1O[C@@H](N2C=NC3=C2N=CN=C3N)[C@H](O)[C@@H]1OP(=O)([O-])[O-])[C@@H](O)C(=O)NCCC(=O)NCCSC(=O)CC(=O)[O-].CC(C)(COP(=O)([O-])OP(=O)([O-])OC[C@H]1O[C@@H](N2C=NC3=C2N=CN=C3N)[C@H](O)[C@@H]1OP(=O)([O-])[O-])[C@@H](O)C(=O)NCCC(=O)NCCSC(=O)CC(=O)[O-].[H+].[H+]>>CCCCCCCCCCCCCCCCCCCC1=CC(O)=CC(=O)O1.O=C=O.O=C=O.CC(C)(COP(=O)([O-])OP(=O)([O-])OC[C@H]1O[C@@H](N2C=NC3=C2N=CN=C3N)[C@H](O)[C@@H]1OP(=O)([O-])[O-])[C@@H](O)C(=O)NCCC(=O)NCCS.CC(C)(COP(=O)([O-])OP(=O)([O-])OC[C@H]1O[C@@H](N2C=NC3=C2N=CN=C3N)[C@H](O)[C@@H]1OP(=O)([O-])[O-])[C@@H](O)C(=O)NCCC(=O)NCCS.CC(C)(COP(=O)([O-])OP(=O)([O-])OC[C@H]1O[C@@H](N2C=NC3=C2N=CN=C3N)[C@H](O)[C@@H]1OP(=O)([O-])[O-])[C@@H](O)C(=O)NCCC(=O)NCCS
Status: approved, chemically balanced.

Enzymes curated in Swiss-Prot (1 proteins, 1 organisms):
- Mycobacterium tuberculosis (strain ATCC 25618 / H37Rv): pks18, Alpha-pyrone synthesis polyketide synthase-like Pks18 (P9WPF1; physiological direction left-to-right; experimental; PMID:12941968)

Literature: PMID:12941968
